2-(2-chloro-4-iodophenylamino)-N-cyclopropylmethoxy-3,4-difluorobenzamide
Rattus norvegicus, Comparative Toxicogenomics Database, MeSH C120227

2-(2-chloro-4-iodophenylamino)-N-cyclopropylmethoxy-3,4-difluorobenzamide results in decreased phosphorylation of protein:
- Mapk1, Mapk3 (PMID 26437446)

Interactions in context:
- 2-(2-chloro-4-iodophenylamino)-N-cyclopropylmethoxy-3,4-difluorobenzamide inhibits the reaction [Cadmium Chloride results in increased cleavage of CDH2 protein] (PMID 23876460)
- 2-(2-chloro-4-iodophenylamino)-N-cyclopropylmethoxy-3,4-difluorobenzamide inhibits the reaction [EDN1 protein results in increased activity of RPS6KB1 protein] (PMID 12411397)
- 2-(2-chloro-4-iodophenylamino)-N-cyclopropylmethoxy-3,4-difluorobenzamide inhibits the reaction [EDN1 protein results in increased phosphorylation of EIF4EBP1 protein] (PMID 12411397)
- 2-(2-chloro-4-iodophenylamino)-N-cyclopropylmethoxy-3,4-difluorobenzamide inhibits the reaction [Morphine results in increased expression of EGR4 mRNA] (PMID 22454534)
- 2-(2-chloro-4-iodophenylamino)-N-cyclopropylmethoxy-3,4-difluorobenzamide inhibits the reaction [MAP2K1 protein results in increased phosphorylation of EIF4EBP1 protein] (PMID 12411397)
- 2-(2-chloro-4-iodophenylamino)-N-cyclopropylmethoxy-3,4-difluorobenzamide inhibits the reaction [Phenylephrine results in increased phosphorylation of EIF4EBP1 protein] (PMID 12411397)
- 2-(2-chloro-4-iodophenylamino)-N-cyclopropylmethoxy-3,4-difluorobenzamide inhibits the reaction [MAP2K1 protein results in increased activity of RPS6KB1 protein] (PMID 12411397)
- 2-(2-chloro-4-iodophenylamino)-N-cyclopropylmethoxy-3,4-difluorobenzamide inhibits the reaction [hydroxyflutamide results in increased phosphorylation of MAPK1 protein] (PMID 26437446)
- 2-(2-chloro-4-iodophenylamino)-N-cyclopropylmethoxy-3,4-difluorobenzamide inhibits the reaction [Lovastatin results in decreased phosphorylation of MAPK1 protein] (PMID 16952276)
- 2-(2-chloro-4-iodophenylamino)-N-cyclopropylmethoxy-3,4-difluorobenzamide inhibits the reaction [Phenylephrine results in increased activity of MAPK1 protein] (PMID 12513686)
- 2-(2-chloro-4-iodophenylamino)-N-cyclopropylmethoxy-3,4-difluorobenzamide inhibits the reaction [hydroxyflutamide results in increased phosphorylation of MAPK3 protein] (PMID 26437446)
- 2-(2-chloro-4-iodophenylamino)-N-cyclopropylmethoxy-3,4-difluorobenzamide inhibits the reaction [Lovastatin results in decreased phosphorylation of MAPK3 protein] (PMID 16952276)
- 2-(2-chloro-4-iodophenylamino)-N-cyclopropylmethoxy-3,4-difluorobenzamide inhibits the reaction [Phenylephrine results in increased activity of MAPK3 protein] (PMID 12513686)
- 2-(2-chloro-4-iodophenylamino)-N-cyclopropylmethoxy-3,4-difluorobenzamide inhibits the reaction [Phenylephrine results in increased expression of NPPA protein] (PMID 12513686)
- 2-(2-chloro-4-iodophenylamino)-N-cyclopropylmethoxy-3,4-difluorobenzamide inhibits the reaction [Phenylephrine results in increased activity of RPS6KB1 protein] (PMID 12411397)

Effects on cell and tissue processes:
- [2-(2-chloro-4-iodophenylamino)-N-cyclopropylmethoxy-3,4-difluorobenzamide co-treated with 2-(4-morpholinyl)-8-phenyl-4H-1-benzopyran-4-one] results in increased apoptotic process, in Brain, Cells, Cultured (PMID 16952276)
- 2-(2-chloro-4-iodophenylamino)-N-cyclopropylmethoxy-3,4-difluorobenzamide promotes the reaction [Lovastatin results in increased apoptotic process], in Brain, Cells, Cultured (PMID 16952276)
